Sco-GEM: NADH repair (prokaryotes)
Organism: Streptomyces coelicolor A3(2)
1 reaction and 1 gene.
The model file names no subsystems; reactions are grouped by the subsystem or pathway that their identifiers have in BiGG, VMH, KEGG or MetaCyc, so a group may be only a fragment of its pathway.

- ADP + (S)-NADHX => AMP + H+ + NADH + Phosphate in the cytoplasm. (S)-NADHX dehydratase (EC 4.2.1.136), encoded by G_SCO4742.